# Oxazolidine antiepileptic
KEGG drug group DG02032
Also called: Oxazolidine anticonvulsant

[Class]
Neuropsychiatric agent
DG03199  Antiepileptic agent

[Members]
D00495  Paramethadione (INN)
D00392  Trimethadione (JP18/INN)  <JP>
D03838  Dimethadione (USAN/INN)
